The Camphor Resistance (CrcB) Family (TC 9.B.71)

Transporter Classification Database family. Class 9: Incompletely Characterized Transport Systems; subclass 9.B: Putative transport proteins.

The Spanin4 (Spanin4) Family A single protein with no homologues in the NCBI database as of 1/1/16 comprises this family. It may be a U-spanin, spanning the inner and outer membranes. it has not been functionally characterized.